Network pharmacology and experimental evidence: MAPK signaling pathway is involved in the anti-asthma roles of Perilla frutescens leaf
Network pharmacology and experimental evidence: MAPK signaling pathway is involved in the anti-asthma roles of Perilla frutescens leaf. Mingzhuo Cao, et al. Heliyon. 2024 Jan 15;10(1):e22971. PMC10755271, F6

Compound-Target-Disease network for PF leaf extract on asthma treatment. The size of a node is proportional to its degree value. Bright yellow represents key targets, the size of a circle is related to its – Log(p) of targets. Having a more multilateral target indicates that there are more compounds and targets connected with it, thus suggesting the target has a more central role within the network.

Automatic matches of the figure's words to Homo sapiens gene names (unchecked): ALDOA, PTK2, RAF1, ARG1, CTSD, MAP2K1, FOS, HSP90AB1, IGF1, JAK2, STAT1, HCK, ELANE, HRAS, MAPK8, VEGFA, PTPN11, JAK3, MAPK1, RHOA, GNG2, NFKB1, NOS3, AKT1, EP300, JUN, SRC, IL2, GNB1, RAC1, LCK, MMP9, GRB2, IGFBP3, SYK, PLG, KDR, BTK, F2, FGF2, EGFR, IL6, ESR1, PDPK1, AR, TNF
